Curated lipid reactions of one Homo sapiens enzyme (SwissLipids):

- 1 all-trans-retinol + 1 NADP+ => 1 NADPH + 1 H+ + 1 All-trans-retinal [RHEA:25034]

Name of this entry: RDH10 (Retinol dehydrogenase 10, Q8IZV5), Homo sapiens.